Organism: Homo sapiens

Regulation collected from pathway and interaction resources:
- Binding partners, no direction known: IKZF3 [HuRI, IntAct; PMID 25416956, 31515488, 32296183]; MAGEA6 [HuRI, IntAct; PMID 25416956, 32296183]; RSPH1 [HuRI, IntAct; PMID 25416956, 31515488, 32296183]; TRAF1 [HuRI, IntAct; PMID 25416956, 27107012, 32296183]; TRAF2 [HuRI, IntAct; PMID 25416956, 32296183]

Intercellular roles and location: intracellular

Target: MORN3
Identifier: Q6PF18
Protein name: MORN repeat-containing protein 3